SARS-CoV2 replication cycle and potential targets of CQ/HCQ
Chloroquine: A Potential Drug in the COVID-19 Scenario. Ranjana Singh, et al. 2020 Jun 7 :1-12. PMC7275976, F1

Schematic representation of the SARS-CoV2 replication cycle and potential targets of CQ/HCQ. Entry of the virus can be seen in the steps numbered: Step1 is entry of virus, Step2 is activation of the virus, Step3 is viral replication, Step4 is viral protein synthesis, Step5 is transport across ER and GA, Step6 is assembly of virions, Step7 is budding and exocytosis of virions. The plausible mode of action of HCQ is via the following means I. Blocking virus entry, II. Blocking viral transport, III. Blocking fusion of endosome-viral envelope, IV. Inhibiting MAPK pathway, V. Modulating M protein and VI. Interference in TLR signaling pathway

Text mining of the figure suggests these Homo sapiens genes: ACE, ACE2, TLR7
